Kinase: TAOK2 (TAO kinase 2)
Organism: Homo sapiens
Source: PhosphoSitePlus kinase-substrate dataset
Notation: residue and position, then seven residues on each side, with modifiable residues in lower case

Substrates (3):
- RND3 (Rho family GTPase 3): S210 KNVKRNKsQRATKRI (in vivo and in vitro); S218 QRATKRIsHMPsRPE (in vitro); S240 LRKDKAKsCTVM___ (in vitro)
- SEPTIN7 (septin 7): T426 EQQNssrtLEKNKKK (in vitro)
- TAOK2 (TAO kinase 2): S181 SIMAPANsFVGtPYW in Pkinase (in vivo)
